Caption: Structures of rishirilide A, B, C and D, lupinacidin A, galvaquinone A and galvaquinone B.
Paper: Early Steps in the Biosynthetic Pathway of Rishirilide B. Philipp Schwarzer, et al. Molecules. 2020 Apr;25(8):1955. PMC7221717, F1
Pathway figure: Structures of rishirilide A, B, C and D, lupinacidin A, galvaquinone A and galvaquinone B
